A compound

Properties
Formula: C16H20O6
Exact mass: 308.1260
Mol weight: 308.33

Name of this compound: Monocerin
KEGG compound C09953

Cross-references
CAS: 30270-60-1
PubChem: 12139
ChEBI: 70148
KNApSAcK: C00003006
J-GLOBAL: J435.271H
